STK4 (serine/threonine kinase 4)
Homo sapiens, iPTMnet

Substrates (phosphorylation sites) (13):
- RASSF1 (Ras association domain family member 1): S203 (neXtProt); T202 (neXtProt); PMID 19062280
- MOB1B (MOB kinase activator 1B): T12 (SIGNOR); T35 (SIGNOR); PMID 21808241, 23431053
- H2BC3 (H2B clustered histone 3): S15 (SIGNOR); PMID 21212262
- LATS1 (large tumor suppressor kinase 1): S909 (SIGNOR); T1079 (SIGNOR); PMID 15688006
- MOB1A (MOB kinase activator 1A): T12 (neXtProt); T35 (neXtProt); T12 (SIGNOR); T35 (SIGNOR); PMID 18328708, 21808241, 23431053
- STK38 (serine/threonine kinase 38): T444 (neXtProt); PMID 19062280
- STK4 (serine/threonine kinase 4): S327 (HPRD); T177 (HPRD); T183 (HPRD); T187 (HPRD); T177 (neXtProt); T183 (neXtProt); T387 (neXtProt); T183 (UniProt); PMID 12223493, 18691976, 18452278, 15109305
- FOXO3 (forkhead box O3): S209 (neXtProt); S215 (neXtProt); S243 (neXtProt); S209 (SIGNOR); PMID 16751106, 18394876, 22898666
- ABL1 (ABL proto-oncogene 1, non-receptor tyrosine kinase): T735 (neXtProt); T735 (SIGNOR); PMID 18794806
- MAP1LC3A (microtubule associated protein 1 light chain 3 alpha): T50 (RLIMS-P); PMID 25544559
- LATS2 (large tumor suppressor kinase 2): S872 (SIGNOR); T1041 (SIGNOR); PMID 21808241, 23431053
- TNNI3 (troponin I3, cardiac type): T129 (neXtProt); T143 (neXtProt); T31 (neXtProt); T51 (neXtProt); T129 (SIGNOR); T143 (SIGNOR); T31 (SIGNOR); T51 (SIGNOR); PMID 18986304
- FOXO1 (forkhead box O1): S212 (neXtProt); S212 (SIGNOR); PMID 18786403, 19221179, 18394876, 22898666
